Cytotoxicity leading to bronchioloalveolar adenomas and carcinomas (in mouse)
Adverse outcome pathway 109, AOP-Wiki. Short name: Cytotoxicity- bronchiolar adenoma/carcinoma

Abstract:
This putative adverse outcome pathway (AOP) outlines potential key events leading to a tumor outcome in standard carcinogenicity models. This information is based largely on modes of action described previously in cited literature sources and is intended as a resource template for AOP development and data organization. Presentation in this Wiki does not indicate EPA acceptance of a particular pathway for a given reference agent, only that the information has been proposed in some manner. In addition, this putative AOP relates to the model species indicated and does not directly address issues of human relevance.

Events in order:
1. Molecular initiating event: Increase, Cytotoxicity (club cells) [cellular level]
2. Key event: Increase, Necrosis (terminal bronchiolar cells) [cellular level]
3. Key event: Increase, Regenerative cell proliferation (terminal bronchiolar epithelial cells) [cellular level]
4. Key event: Increase, Hyperplasia (terminal bronchiolar cells) [cellular level]
5. Adverse outcome: Increase, Adenomas/carcinomas (bronchioloalveolar) [tissue level]

Causal links:
- Increase, Cytotoxicity (club cells) leads to Increase, Necrosis (terminal bronchiolar cells) (adjacent)
- Increase, Necrosis (terminal bronchiolar cells) leads to Increase, Regenerative cell proliferation (terminal bronchiolar epithelial cells) (adjacent)
- Increase, Regenerative cell proliferation (terminal bronchiolar epithelial cells) leads to Increase, Hyperplasia (terminal bronchiolar cells) (adjacent)
- Increase, Hyperplasia (terminal bronchiolar cells) leads to Increase, Adenomas/carcinomas (bronchioloalveolar) (adjacent)

Taxa (evidence): Mus musculus
Sex: Male, Female